Mycobactin biosynthesis in Mycobacterium bovis (strain ATCC BAA-935 / AF2122/97)

Class: Siderophore biosynthesis

Member: Phenyloxazoline synthase MbtB, gene mbtB (BQ2027_MB2404C), UniProt Q7TYQ4, EC 6.3.2.-
  Cofactors: pantetheine 4'-phosphate
  Function: Involved in the initial steps of the mycobactin biosynthetic pathway. Putatively couples activated salicylic acid with serine or threonine and cyclizes this precursor to the hydroxyphenyloxazoline ring system present in this class of siderophores (By similarity).
Member: L-lysine N6-monooxygenase MbtG, gene mbtG (BQ2027_MB2399C), UniProt Q7TYQ9, EC 1.14.13.59
  L-lysine + NADPH + O2 = N(6)-hydroxy-L-lysine + NADP(+) + H2O [RHEA:23228]
  Cofactors: FAD
  Function: Flavoprotein monooxygenase required for N-hydroxylation of the two acylated lysine residues during mycobactin assembly, thus producing the hydroxamate groups necessary for iron sequestration. Is also able, but less efficiently, to hydroxylate L-lysine (non acylated) in vitro (By similarity).
Member: Salicylate synthase, gene mbtI (BQ2027_MB2407C), UniProt Q7TYQ1, EC 5.4.99.5, 4.2.99.21, 5.4.4.2
  chorismate = isochorismate [RHEA:18985]
  isochorismate = salicylate + pyruvate [RHEA:27874]
  chorismate = prephenate [RHEA:13897]
  Cofactors: Mg(2+)
  Evidence for the pathway: by similarity
Member: Lysine N-acyltransferase MbtK, gene mbtK (BQ2027_MB1382C), UniProt P64820, EC 2.3.1.-
  Function: Acyltransferase required for the direct transfer of medium- to long-chain fatty acyl moieties from a carrier protein (MbtL) on to the epsilon-amino group of lysine residue in the mycobactin core.
Member: Acyl carrier protein MbtL, gene mbtL (BQ2027_MB1379), UniProt P63453
  Location: Cytoplasm
  Function: Acyl carrier protein involved in the formation of acyl-S-ACP intermediates within the mycobactin biosynthesis process. The aliphatic chains carried by ACP are subsequently transferred on to the mycobactin core by MbtK (By similarity).
Member: Medium/long-chain-fatty-acid--[acyl-carrier-protein] ligase MbtM, gene mbtM (BQ2027_MB1380), UniProt P0A4X9, EC 6.2.1.20, 6.2.1.47
  a long-chain fatty acid + holo-[ACP] + ATP = a long-chain fatty acyl-[ACP] + AMP + diphosphate [RHEA:45588]
  a medium-chain fatty acid + holo-[ACP] + ATP = a medium-chain fatty acyl-[ACP] + AMP + diphosphate [RHEA:50460]
  Function: Activates lipidic moieties required for mycobactin biosynthesis. Converts medium- to long-chain aliphatic fatty acids into acyl adenylate, which is further transferred on to the phosphopantetheine arm of the carrier protein MbtL.
  Evidence for the pathway: by similarity
Member: Acyl-[acyl-carrier-protein] dehydrogenase MbtN, gene mbtN (BQ2027_MB1381), UniProt P63432, EC 1.3.99.-
  Cofactors: FAD
  Function: Catalyzes the dehydrogenation at the alpha-beta position of ACP-bound acyl chains. This results in the introduction of a double bond in the lipidic chain, which is further transferred to the epsilon-amino group of lysine residue in the mycobactin core by MbtK (By similarity).
